MNXR150835: versiconol:NADP+ oxidoreductase

Reaction: H(+) (MNXM1) + NADPH (MNXM738702) + (2S-3S)-versiconal hemiacetal (MNXM741463) = NADP(+) (MNXM5) + (S)-versiconol (MNXM728067)
Mass and charge balanced.
Compounds:
- H(+) (MNXM1; mnx:PROTON), H, charge 1, SMILES [H+]
- NADPH (MNXM738702; chebi:57783), C21H26N7O17P3, charge -4, SMILES NC(=O)C1=CN([C@@H]2O[C@H](COP(=O)([O-])OP(=O)([O-])OC[C@H]3O[C@@H](N4C=NC5=C4N=CN=C5N)[C@H](OP(=O)([O-])[O-])[C@@H]3O)[C@@H](O)[C@H]2O)C=CC1
- (2S-3S)-versiconal hemiacetal (MNXM741463; chebi:77950), C18H13O8, charge -1, SMILES O=C1C2=CC3=C(C(O)=C2C(=O)C2=C1C=C([O-])C=C2O)[C@H](CCO)[C@@H](O)O3
- NADP(+) (MNXM5; chebi:58349), C21H25N7O17P3, charge -3, SMILES NC(=O)C1=CC=C[N+]([C@@H]2O[C@H](COP(=O)([O-])OP(=O)([O-])OC[C@H]3O[C@@H](N4C=NC5=C4N=CN=C5N)[C@H](OP(=O)([O-])[O-])[C@@H]3O)[C@@H](O)[C@H]2O)=C1
- (S)-versiconol (MNXM728067; chebi:77947), C18H15O8, charge -1, SMILES O=C1C2=CC(O)=C([C@@H](CO)CCO)C(O)=C2C(=O)C2=C1C=C([O-])C=C2O
EC numbers: 1.1.1.353 (versiconal hemiacetal acetate reductase)

The same reaction in each source database:
- KEGG R10400 (versiconol:NADP+ oxidoreductase): Versiconol + NADP+ <=> Versiconal + NADPH + H+
- MetaCyc RXN-9491 (virsiconal reductase): versiconol + NADP+ <= versiconal + NADPH
- Rhea 35699: (S)-versiconol + NADP(+) = (2S-3S)-versiconal hemiacetal + NADPH + H(+)
- ModelSEED rxn25618 (RXN-9491.c; virsiconal reductase): NADPH + versiconal = NADP + 9,10-anthracenedione, 1,3,6,8-tetrahydroxy-2-(3-hydroxy-1-(hydroxymethyl)propyl)-, (-)-
- ModelSEED rxn40209 (versiconol:NADP+ oxidoreductase): NADP + Versiconol = NADPH + Versiconal
